# PPAN
Organism: Homo sapiens

Complexes listed under this subunit:
HT_DM_Cluster413: P2RY11, PPAN x2, SLX9 [Compleat; PMID 22036573]